TCA Cycle (SEED subsystem)

Functional roles, each with the reactions it catalyses.

Citrate synthase (si) (EC 2.3.3.1)
  CoA + H+ + Citrate <=> H2O + Acetyl-CoA + Oxaloacetate (rxn00256)
Malate:quinone oxidoreductase (EC 1.1.5.4)
  Oxaloacetate + FADH2 => FAD + L-Malate (rxn00935)
  L-Malate + Ubiquinone-8 => Oxaloacetate + Ubiquinol-8 (rxn08900)
  L-Malate + Menaquinone 8 <=> Oxaloacetate + Menaquinol 8 (rxn08901)
Malate dehydrogenase (EC 1.1.1.37)
  NAD + L-Malate <=> NADH + Oxaloacetate + H+ (rxn00248)
Putative malate dehydrogenase (EC 1.1.1.37), similar to archaeal MJ1425
  NAD + L-Malate <=> NADH + Oxaloacetate + H+ (rxn00248)
Citrate lyase, subunit 1 (EC 2.3.3.8)
  ATP + CoA + Citrate <=> ADP + Phosphate + Acetyl-CoA + Oxaloacetate (rxn00257)
Citrate lyase, subunit 2 (EC 2.3.3.8)
  ATP + CoA + Citrate <=> ADP + Phosphate + Acetyl-CoA + Oxaloacetate (rxn00257)
Citrate lyase alpha chain (EC 4.1.3.6)
  Citrate <=> Acetate + Oxaloacetate (rxn00265)
Citrate lyase beta chain (EC 4.1.3.6)
  Citrate <=> Acetate + Oxaloacetate (rxn00265)
Succinate dehydrogenase flavoprotein subunit (EC 1.3.99.1)
  Fumarate + FADH2 => FAD + Succinate (rxn00288)
  Fumarate + Menaquinol 8 => Succinate + Menaquinone 8 (rxn08527)
  Fumarate + 2-Demethylmenaquinol 8 <=> Succinate + 2-Demethylmenaquinone 8 (rxn08528)
  Succinate + Ubiquinone-8 => Fumarate + Ubiquinol-8 (rxn09272)
  FADH2 + Ubiquinone-8 => FAD + Ubiquinol-8 (rxn10126)
Succinate dehydrogenase iron-sulfur protein (EC 1.3.99.1)
  Fumarate + FADH2 => FAD + Succinate (rxn00288)
  Fumarate + Menaquinol 8 => Succinate + Menaquinone 8 (rxn08527)
  Fumarate + 2-Demethylmenaquinol 8 <=> Succinate + 2-Demethylmenaquinone 8 (rxn08528)
  Succinate + Ubiquinone-8 => Fumarate + Ubiquinol-8 (rxn09272)
  FADH2 + Ubiquinone-8 => FAD + Ubiquinol-8 (rxn10126)
Succinyl-CoA ligase [ADP-forming] alpha chain (EC 6.2.1.5)
  ATP + CoA + Succinate <=> ADP + Phosphate + Succinyl-CoA (rxn00285)
Succinyl-CoA ligase [ADP-forming] beta chain (EC 6.2.1.5)
  ATP + CoA + Succinate <=> ADP + Phosphate + Succinyl-CoA (rxn00285)
Dihydrolipoamide succinyltransferase component (E2) of 2-oxoglutarate dehydrogenase complex (EC 2.3.1.61)
  Succinyl-CoA + Dihydrolipoamide <=> CoA + S-Succinyldihydrolipoamide (rxn01872)
  NAD + CoA + 2-Oxoglutarate <=> NADH + CO2 + Succinyl-CoA (rxn08094)
2-oxoglutarate dehydrogenase E1 component (EC 1.2.4.2)
  2-Oxoglutarate + TPP + H+ <=> CO2 + 3-Carboxy-1-hydroxypropyl-ThPP (rxn00441)
  Lipoamide + 3-Carboxy-1-hydroxypropyl-ThPP <=> TPP + S-Succinyldihydrolipoamide (rxn02376)
  NAD + CoA + 2-Oxoglutarate <=> NADH + CO2 + Succinyl-CoA (rxn08094)
Succinyl-CoA ligase [GDP-forming] alpha chain (EC 6.2.1.4)
  CoA + Succinate + GTP <=> Phosphate + GDP + Succinyl-CoA (rxn00306)
  2 H2O + NAD + 1-Pyrroline-5-carboxylate => NADH + L-Glutamate + H+ (rxn00503)
Succinyl-CoA ligase [GDP-forming] beta chain (EC 6.2.1.4)
  CoA + Succinate + GTP <=> Phosphate + GDP + Succinyl-CoA (rxn00306)
  CoA + Succinate + ITP <=> Phosphate + Succinyl-CoA + IDP (rxn00520)
2-oxoglutarate oxidoreductase, alpha subunit (EC 1.2.7.3)
  CO2 + H+ + Succinyl-CoA + Reducedferredoxin <=> CoA + 2-Oxoglutarate + Oxidizedferredoxin (rxn05939)
2-oxoglutarate oxidoreductase, beta subunit (EC 1.2.7.3)
  CO2 + H+ + Succinyl-CoA + Reducedferredoxin <=> CoA + 2-Oxoglutarate + Oxidizedferredoxin (rxn05939)
2-oxoglutarate oxidoreductase, delta subunit, putative (EC 1.2.7.3)
  CO2 + H+ + Succinyl-CoA + Reducedferredoxin <=> CoA + 2-Oxoglutarate + Oxidizedferredoxin (rxn05939)
2-oxoglutarate oxidoreductase, gamma subunit (EC 1.2.7.3)
  CO2 + H+ + Succinyl-CoA + Reducedferredoxin <=> CoA + 2-Oxoglutarate + Oxidizedferredoxin (rxn05939)
Dihydrolipoamide dehydrogenase of 2-oxoglutarate dehydrogenase (EC 1.8.1.4)
  NAD + Dihydrolipoamide <=> NADH + H+ + Lipoamide (rxn01241)
  NAD + CoA + 2-Oxoglutarate <=> NADH + CO2 + Succinyl-CoA (rxn08094)
Aconitate hydratase (EC 4.2.1.3)
  Citrate <=> Isocitrate (rxn00973)
  Citrate <=> H2O + cis-Aconitate (rxn00974)
  Isocitrate <=> H2O + cis-Aconitate (rxn01388)
Aconitate hydratase 2 (EC 4.2.1.3)
  Citrate <=> Isocitrate (rxn00973)
  Citrate <=> H2O + cis-Aconitate (rxn00974)
  Isocitrate <=> H2O + cis-Aconitate (rxn01388)
Aconitate hydratase large subunit (EC 4.2.1.3)
  Citrate <=> Isocitrate (rxn00973)
  Citrate <=> H2O + cis-Aconitate (rxn00974)
  Isocitrate <=> H2O + cis-Aconitate (rxn01388)
Aconitate hydratase small subunit (EC 4.2.1.3)
  Citrate <=> Isocitrate (rxn00973)
  Citrate <=> H2O + cis-Aconitate (rxn00974)
  Isocitrate <=> H2O + cis-Aconitate (rxn01388)
Isocitrate dehydrogenase 3 subunit alpha, mitochondrial precursor (EC 1.1.1.41)
  NAD + Isocitrate <=> NADH + CO2 + 2-Oxoglutarate (rxn00505)
Isocitrate dehydrogenase 3 subunit beta, mitochondrial precursor (EC 1.1.1.41)
  NAD + Isocitrate <=> NADH + CO2 + 2-Oxoglutarate (rxn00505)
Isocitrate dehydrogenase 3 subunit gamma, mitochondrial precursor (EC 1.1.1.41)
  NAD + Isocitrate <=> NADH + CO2 + 2-Oxoglutarate (rxn00505)
Isocitrate dehydrogenase [NAD] (EC 1.1.1.41)
  NAD + Isocitrate <=> NADH + CO2 + 2-Oxoglutarate (rxn00505)
Isocitrate dehydrogenase [NAD] subunit I, mitochondrial precursor (EC 1.1.1.41)
  NAD + Isocitrate <=> NADH + CO2 + 2-Oxoglutarate (rxn00505)
Isocitrate dehydrogenase [NAD] subunit II, mitochondrial precursor (EC 1.1.1.41)
  NAD + Isocitrate <=> NADH + CO2 + 2-Oxoglutarate (rxn00505)
Dihydrolipoamide dehydrogenase (EC 1.8.1.4)
  NAD + Dihydrolipoamide <=> NADH + H+ + Lipoamide (rxn01241)
  NAD + Dihydrolipolprotein <=> NADH + H+ + Lipoylprotein (rxn06493)
Dihydrolipoamide dehydrogenase of pyruvate dehydrogenase complex (EC 1.8.1.4)
  NAD + Dihydrolipoamide <=> NADH + H+ + Lipoamide (rxn01241)
Putative Dihydrolipoamide dehydrogenase (EC 1.8.1.4)
  NAD + Dihydrolipoamide <=> NADH + H+ + Lipoamide (rxn01241)
Isocitrate dehydrogenase [NADP] (EC 1.1.1.42)
  H+ + Oxalosuccinate => CO2 + 2-Oxoglutarate (rxn00199)
  NADP + Isocitrate <=> NADPH + H+ + Oxalosuccinate (rxn01387)
Fumarate hydratase class I (EC 4.2.1.2)
  L-Malate <=> H2O + Fumarate (rxn00799)
Fumarate hydratase class I, aerobic (EC 4.2.1.2)
  L-Malate <=> H2O + Fumarate (rxn00799)
Fumarate hydratase class I, anaerobic (EC 4.2.1.2)
  L-Malate <=> H2O + Fumarate (rxn00799)
Fumarate hydratase class II (EC 4.2.1.2)
  L-Malate <=> H2O + Fumarate (rxn00799)

Class: Carbohydrates > Central carbohydrate metabolism